Pathway figure: Estrogen regulates TNFA NFKB signaling pathway of osteoclasts
Paper: Proteomic Analysis of Estrogen-Mediated Signal Transduction in Osteoclasts Formation. Qi Xiong, et al. Biomed Res Int. 2015;2015:596789. PMC4450280, F4
Text mining of the figure suggests these Homo sapiens genes: PSMC3, KCNQ1, PSMC1, PSMD6, PSMC2, PSMD3, PSMD12, PSMD7, PSMD13, PSMD1, PSMB5, TNFRSF11A
Text mining of the figure suggests these Mus musculus genes: Psmc3, Kcnq1, Psmc1, Psmd6, Psmc2, Psmd3, Psmd12, Psmd7, Psmd13, Psmd1, Psmb5, Tnfrsf11a

Caption: Estrogen regulates TNF-α NF-κB signaling pathway of osteoclasts. Grey boxes indicate proteins not identified in our study; green boxes indicate downregulated proteins; red boxes indicate upregulated proteins.
